superpathway of anthocyanin biosynthesis (from cyanidin and cyanidin 3-O-glucoside)

Organisms with evidence: Arabidopsis thaliana, Glandularia x hybrida, Ipomoea nil, Ipomoea purpurea, Perilla frutescens, Rosa hybrid cultivar, Salvia splendens
Source: PlantCyc 17.0

Reactions in order:
1. cyanidin + UDP-α-D-glucose => cyanidin-3-O-β-D-glucoside + UDP + H+ (EC 2.4.1.115; RXN1F-775)
   enzyme: UDP-glucose:cyanidin 3-O-β-D-glucosyltransferase [Vitis labrusca], encoded by 3GT; evidence: PMID 9535914, 22098678. Note: Utilizing oligonucleotide primers used to characterize anthocyanidin 3-O-glucosyltransferase (VV3GT) () the cDNA encoding UDP-glucose:cyanidin 3-O-β-D-glucosyltransferase (VL3GT) was identified and cloned from exocarps of Vitis labrusca. The cDNA was recombinant expressed in Escherichia coli, purified to homogeneity and biochemically characterized. The 3GT from Vitis labrusca showed a 98% and 96% identity on the nucleotide and amino acid sequence, respectively to the VV3GT of Vitis vinifera. The VL3GT possesses the typical PSPG box, belongs to the glucosyltransferase familie 1 and has been phylogenetically grouped together with 3GT's of Arabidopsis, Gentiana, Petunia and Dianthus. It was shown that the in vitro activity of VL3GT was directed towards anthocyanins and flavonols. Cyanidin was the preferred substrate for the regiospecific 3-O-glucosylation but VL3GT was also able to glucosylate quercetin in the 3- and 7-position yielding quercetin 7-O-glucoside and quercetin 3,7-O-diglucoside, respectively. However, the expression of the VL3GT and the activity of the enzyme determined in crude exocarp extracts clearly coincided with the developmental stages of the berries (post-veraison = after the onset of ripening), localization (exocarp) and anthocyanin accumulation whereas the flavonol glucosylation was highest before veraison, localized mainly to the mesocarp and unrelated to anthocyanin accumulation.
   enzyme: cyanidin 3-O-glucosyltransferase [Rosa hybrid cultivar], encoded by 3GT. Note: The major anthocyanin in suspension cells of Rosa hybrid cultivar (cultivar 'Charleston) is cyanidin-3-O-β-D-glucoside. Based on the high amino acid identity (88%) with the flavonoid 3-O-glucosyltransferase of Fragaria x ananassa and Vitis vinifera, Malus domestica, and Aralia cordata (54-62%) the cDNA fragment encoding the putative flavonoid 3-O-glucosyltransferase (UF3GT) was cloned and its expression investigated under varying light conditions in suspension cells of Rosa. The expression of the UF3GT was highest when anthocyanin production became evident and increased under UV-B radiation when added to white light. It was suggested that UF3GT is activated by UV-B radiation. At least in suspension cultures of Rosa hybrid cultivar (cv 'Charleston) cyanidin-3-O-β-D-glucoside appears to be the major pathway product catalyzed by UF3GT. UF3GT was especially highly expressed in the later stage of flower unfolding and strongly correlated with anthocyanin biosynthesis.
   enzyme: UDP-D-glucose:cyanidin 3-O-β-D-glucosyltransferase [Vitis vinifera], encoded by pGUT8; evidence: PMID 9535914. Note: The cDNA encoding the anthocyanin 3-O-glucosyltransferase (UFGT) in Vitis vinifera attaching a glucose moiety to the 3-position of the C-ring was isolated and recombinant expressed in E. coli. The purified, recombinant enzyme expressed a high affinity towards flavonol and anthocyanidin substrates. However, a comparison of the UFGT acitivity obtained from two Vitis vinifera varieties, one with white berries and the other one having red berries demonstrated that the enzyme is not responsible for the glucosylation of flavonols in planta despite its ability to do so in vitro. Hence, the true natural substrates for the UFGT are anthocyanidins produced in the red grapes. The glucosylation reaction was strongly inhibited by Cu 2+ but it has been found that Cu2+ acts rather on the anthocyanidin substrates (bleaching, structure change) than on the enzyme itself.
   enzyme: anthocyanidin 3-O-glucosyltransferase [Arabidopsis thaliana], encoded by UGT78D2 (AT5G17050); evidence: PMID 15807784, 17277900. Note: The At5g17050 gene has been found to encode a flavonoid 3-O-glucosyltransferase in Arabidopsis thaliana introducing a glucose group to the 3-position of the flavonoid C-ring. The gene was induced in response to plants overexpressing the PAP1 gene encoding an MYB transcription factor. Homozygote mutants bearing T-DNA insertions of the gene did not produce the protein and were found to contain significantly less anthocyanins than the wild type. The molecular function was confirmed by expressing recombinant proteins in E. coli. The enzyme accepted both anthocyanidins (cyanidin, pelargonidin and delphinidin) and flavonols (kaempferol, quercetin and myricetin) and converted them to the corresponding 3-O-glucosides. The enzyme also accepted flavonoids which have not been found in Arabidopsis (delphinidin, myricetin). The molecular function of At5g17050 as flavonoid/anthocyanin 3-O-glucosyltransferase was confirmed using the anthocyaninless1 (anl1) mutant of Arabidopsis which showed a dramatic loss of glucosylated anthocyanin. The gene At5g17050 was expressed in all tissues investigated such as rosette leaves, stems, flower buds and roots.
   enzyme: UDP-glucose:cyanidin 3-O-β-D-glucosyltransferase [Senecio], gene not recorded; activated by Al3+; inhibited by Mn2+, Hg2+, p-chloromercuribenzoate. Note: The activity of a cyanidin 3-O-glucosyltransferase was identified and partially purified from flower buds of Senecio x hybridus. The 3-O-glucosyltransferase was able to glucosylate cyanidin generating cyanidin-3-O-β-D-glucoside in the process. Besides cyanidin only the flavanol quercetin was accepted indicating a narrow glucosylation specificity towards cyanidin. Other anthocyanins or other ring positions (7, 5, 3') were not glucosylated by the Senecio cyanidin 3-O-glucosyltransferase. The highest activity of the enzyme was found at stage 5 of the flower bud development.
   enzyme: cyanidin 3-O-glucosyltransferase [Rosa hybrid cultivar], encoded by A3GT. Note: The rose cultivars 'Charleston' and 'Ehigasa' accumulate both cyanidin-3-O-β-D-glucoside and cyanidin 3,5-di-O-β-D-glucoside in mature petals indicating an existing pathway to cyanidin-3-O-β-D-glucoside. The activity of an flavonoid 3-O-glucosyltransferase specific for the UDP-α-D-glucose dependent 3-O-glucosylation of the C-ring in anthocyanidins was identified in petal extracts of Rosa hybrid cultivar. Using DNA sequences of anthocyanidin 3-O-glucosyltransferases from other species (petunia, gentian, perilla) as templates the screening of a directional cDNA library of young colored rose leaves resulted in the identification of the cDNA for the rose anthocyanidin 3-O-glucosyltransferase (UF3GT1). The UF3GT1 was recombinant expressed in Escherichia coli and some of the catalytic properties determined. The UF3GT1 accepted the anthocyanidins cyanidin (57% relative activity), pelargonidin (100% relative activity) and delphinidin (89% relative activity). The expression of UF3GT1 correlated with anthocyanin accumulation in mature petals of the cultivars 'Charleston' and 'Ehigasa'. However, in other cultivars UF3GT1 was not present, hence not involved in cyanidin-3-O-β-D-glucoside formation.
   enzyme: anthocyanidin 3-O-glucosyltransferase [Lotus japonicus], encoded by Lj4g0021591
   enzyme: UDP-glucose:cyanidin 3-O-β-D-glucosyltransferase [Freesia hybrid cultivar], encoded by 3GT1; evidence: PMID 21318353, 15313223. Note: The cDNA encoding cyanidin 3-O-glucosyltransferase (3GT1) was identified from a cDNA library of red petals of Freesia hybrida utilizing a cyanidin 3-O-glucosyltransferase probe from Arabidopsis thaliana. The cDNA was recombinant expressed in Escherichia coli, purified to homogeneity and shown to catalyze the 3-O-glucosylation of cyanidin yielding cyanidin-3-O-β-D-glucoside. The molecular function of 3GT1 was also confirmed through silencing of the native cyanidin 3-O-glucosyltransferase by hairpin RNA interference introducing a partial cDNA sequence from 3GT1 into transformed Petunia lines. The transformed Petunia lines with the knocked down 3-GT underwent a flower color change from red to pink with an overall loss of 85% anthocyanin. The gene possessed the PSPG box, a common domain shared by all glucosyltransferases, and was phylogenetically classified as member of the monocotyledon subgroup of glycosyltransferase family 1. The last amino acid residue in that box was a glutamine indicating its sugar donor specificity towards UDP-α-D-glucose (see also ). The expression of 3GT1 was dependent on the developmental stage of flowering, reaching a peak at the open flower stage. Although 3GT1 was expressed in all organs it was highest in pigmented petals. The expression level of 3GT1 was high and comparatively similar in red and pink petals, lower in yellow petals and could not be found in white petals indicating the direct involvement of the enzyme in the anthocyanin pigment biosynthesis.
2. cyanidin-3-O-β-D-glucoside + UDP-α-D-glucose => cyanidin 3,5-di-O-β-D-glucoside + UDP (EC 2.4.1.298; RXN-8169)
   enzyme: anthocyanin 5-O-glucosyltransferase [Perilla frutescens], encoded by PF3R4; inhibited by p-chloromercuribenzoate
   enzyme: cyanidin 5-O-glucosyltransferase [Rosa hybrid cultivar], encoded by 5GT. Note: Based on the amino acid identity (51-54%) with the flavonoid 5-O-glucosyltransferases of Petunia x hybrida, Perilla frutescens and Glandularia x hybrida the cDNA fragment encoding the putative flavonoid 5-O-glucosyltransferase (UF5GT) was cloned and its expression investigated under varying light conditions in petals harvested from different development stages of Rosa hybrid cultivar (cultivar 'Charleston'). The structure of the UF5GT contained the signature motif characteristic for glucosyltransferase genes. The temporal and developmental expression of the UF5GT correlated with the later stage of anthocyanin production and increased under UV-B radiation when added to white light. The UF5GT was less expressed than UF3GT resulting in a higher accumulation of cyanidin-3-O-β-D-glucoside than cyanidin 3,5-di-O-β-D-glucoside. UF5GT remained active at a lower level throughout the second half of flower development.
   enzyme: anthocyanin 5-O-glucosyltransferase [Glandularia x hybrida], encoded by HGT8; inhibited by p-chloromercuribenzoate
[rose anthocyanin biosynthesis I (via cyanidin 5-O-β-D-glucoside)]
3. UDP-α-D-glucose + cyanidin => H+ + cyanidin 5-O-β-D-glucoside + UDP (EC 2.4.1; RXN-8005)
   enzyme: anthocyanidin 5,3-O-glycosyltransferase [Rosa hybrid cultivar], encoded by RhGT1
4. cyanidin 5-O-β-D-glucoside + UDP-α-D-glucose => cyanidin 3,5-di-O-β-D-glucoside + UDP (EC 2.4.1; RXN-8006)
   enzyme: anthocyanidin 5,3-O-glycosyltransferase [Rosa hybrid cultivar], encoded by RhGT1
5. (E)-4-coumaroyl-CoA + cyanidin 3,5-di-O-β-D-glucoside => shisonin + coenzyme A (EC 2.3.1; RXN-8170)
   enzyme: anthocyanin 3-aromatic acyltransferase [Perilla frutescens], encoded by PfAT208; inhibited by Al3+, p-chloromercuribenzoate, diethylpyrocarbonate, Zn2+, N-ethylmaleimide; evidence: PMID 10845463. Note: Anthocyanidin 3-O-glucoside 6''-O-acyltransferase (3AT) has been partially purified and characterized from the red leaves of Perilla frutescens, which accumulate malonylshisonin. A part of the AT208 gene was amplified from Perilla frutescens cDNA library using degenerate primers based on conserved amino acid sequences in anthocyanin aromatic acyltransferases, and used to identify a cDNA clone. The cDNA was recombinantly expressed in Escherichia coli and purified. The recombinant enzyme catalyzed the 3-acylation of both anthocyanidin 3- glucosides and anthocyanidin 3,5-diglucosides using trans-caffeoyl-CoA and 4-coumaroyl-CoA as acyl donors. The purified enzyme from Perilla frutescens leaves prefers the monoglucosylated anthocyanins over the diglucosylated anthocyanins with only little regard to the number of hydroxyl groups on the B-ring. The enzyme was significantly inhibited after applying diethylpyrocarbonate and N-ethylmaleimide to the incubation, indicating that histidine and cysteine residues are important for the activity.
   follows step 2
6. (E)-4-coumaroyl-CoA + cyanidin-3-O-β-D-glucoside => cyanidin 3-(p-coumaroyl)-glucoside + coenzyme A (EC 2.3.1.215; RXN-8204)
   enzyme: cyanidin 3-O-glucoside-p-coumaroyltransferase [Arabidopsis thaliana], encoded by At1g03495; inhibited by sinapoyl-CoA; evidence: PMID 17425720. Note: Employing a functional genomics approach which focuses on BAHD genes coinciding with high anthocyanin accumulation under stress conditions (low phosphate, high sucrose) two genes encoding for aromatic anthocyanin acyltransferases have been identified in the genome of Arabidopsis thaliana. The genes were heterologously expressed in E. coli and biochemically characterized. It was shown in vitro that the gene At1g03495 (At3AT2) encoded an aromatic anthocyanin acyltransferase that could use 4-coumaryl-CoA as acyl donor and a variety of anthocyanidin 3-O-glycoside as substrates, e.g. cyanidin-3-O-β-D-glucoside to specifically transfer the acyl group to the 6"-position of the 3-O-glucoside to form the corresponding acylated anthocyanidins i.e. cyanidin 3-O-p-coumaroylglucoside. However, anthocyanidin 3,5-diglucoside were not a good acyl acceptor of 3AT2 indicating that the 5-O-glucosylation occurs after the coumarylation of the anthocyanide glycosides. The molecular function as an aromatic anthocyanidin acyltransferase was confirmed in vivo in transformed tobacco plants unable to produce aromatic acylated anthocyanidins where the expressed Arabidopsis 3AT2 formed cyanidin 3-O-p-coumaroylglucoside. 3AT2 was highly expressed in leaves.
   enzyme: cyanidin 3-O-glucoside-p-coumaroyltransferase [Arabidopsis thaliana], encoded by At1g03940; inhibited by sinapoyl-CoA; evidence: PMID 17425720. Note: Employing a functional genomics approach which focuses on BAHD genes coinciding with high anthocyanin accumulation under stress conditions (low phosphate, high sucrose) two genes encoding for aromatic anthocyanin acyltransferases have been identified in the genome of Arabidopsis thaliana. The genes were heterologously expressed in E. coli and biochemically characterized. It was shown in vitro that the gene At1g03940 (At3AT1) encoded an aromatic anthocyanin acyltransferase that could use 4-coumaryl-CoA as acyl donor and a variety of anthocyanidin 3-O-glycoside as substrates, e.g. cyanidin-3-O-β-D-glucoside to specifically transfer the acyl group to the 6"-position of the 3-O-glucoside to form the corresponding acylated anthocyanidins i.e. cyanidin 3-O-p-coumaroylglucoside. However, anthocyanidin 3,5-diglucoside were not a good acyl acceptor of 3AT1 indicating that the 5-O-glucosylation occurs after the coumarylation of the anthocyanide glycosides. The molecular function as an aromatic anthocyanidin acyltransferase was confirmed in vivo in transformed tobacco plants unable to produce aromatic acylated anthocyanidins where the expressed Arabidopsis 3AT1 formed cyanidin 3-O-p-coumaroylglucoside. 3AT1 was highly expressed in flowers, leaves and roots.
   enzyme: anthocyanin 3-aromatic acyltransferase [Perilla frutescens], encoded by PfAT208; inhibited by Al3+, p-chloromercuribenzoate, diethylpyrocarbonate, N-ethylmaleimide, Zn2+; evidence: PMID 10845463. Note: Anthocyanidin 3-O-glucoside 6''-O-acyltransferase (3AT) has been partially purified and characterized from the red leaves of Perilla frutescens, which accumulate malonylshisonin. A part of the AT208 gene was amplified from Perilla frutescens cDNA library using degenerate primers based on conserved amino acid sequences in anthocyanin aromatic acyltransferases, and used to identify a cDNA clone. The cDNA was recombinantly expressed in Escherichia coli and purified. The recombinant enzyme catalyzed the 3-acylation of both anthocyanidin 3- glucosides and anthocyanidin 3,5-diglucosides using trans-caffeoyl-CoA and 4-coumaroyl-CoA as acyl donors. The purified enzyme from Perilla frutescens leaves prefers the monoglucosylated anthocyanins over the diglucosylated anthocyanins with only little regard to the number of hydroxyl groups on the B-ring. The enzyme was significantly inhibited after applying diethylpyrocarbonate and N-ethylmaleimide to the incubation, indicating that histidine and cysteine residues are important for the activity.
   enzyme: cyanidin 3-O-glucoside 6''-O-p-coumaroyltransferase [Matthiola incana], gene not recorded (protein anthocyanidin glucoside 6''-O-acyltransferase); inhibited by zinc sulfate, p-chloromercuribenzoate, iron(II) sulfate, zinc dichloride, copper sulfate, calcium chloride. Note: The enzymatic activity of an anthocyanidin 3-O-glucoside and 3-O-sambubioside 6''-O-acyltransferase was detected in petals of Matthiola incana in genetic lines possessing the wildtype allele u+. The protein was extracted from petals of Matthiola incana (genetic line 06) and subjected to biochemical assays. It could be shown that the anthocyanidin 3-O-glucoside/3-O-sambubioside 6''-O-acyltransferase catalyzed the transfer of either 4-coumarate or trans-caffeate from the corresponding acyl-CoA donors to the 6''-position of the 3-O-glucose moiety of either pelargonidin-3-O-β-D-glucoside or cyanidin-3-O-β-D-glucoside, forming pelargonidin 3-O-β-D-p-coumaroylglucoside, pelargonidin 3-O-β-D-caffeoylglucoside and cyanidin 3-O-β-D-p-coumaroylglucoside and cyanidin 3-O-β-D-caffeoylglucoside, respectively. In addition and with comparable efficiency anthocyanidin 3-O-sambubioside, i.e. pelargonidin 3-O-β-D-sambubioside and cyanidin 3-O-β-D-sambubioside were accepted as substrates yielding pelargonidin 3-O-β-D-(p-coumaroyl)-sambubioside, pelargonidin 3-O-β-D-(caffeoyl)-sambubioside and cyanidin 3-O-β-D-(p-coumaroyl)-sambubioside and cyanidin 3-O-β-D-(caffeoyl)-sambubioside, respectively. In contrast, anthocyanidin 3,5-diglucoside or anthocyanidin 3-O-sambubioside 5-O-glucoside were not accepted as substrates. The molecular function of the anthocyanidin 3-O-glucoside and 3-O-sambubioside 6''-O-acyltransferase was supported by the observation that only genetic lines of Matthiola incana bearing the u+u+ wild type allele expressed acyltransferase activity and accumulated the corresponding acylated anthocyanidin 3-O-glucoside and - 3O-sambubioside in the flowers. The acyltransferase activity coincided with the accumulation pattern of the acylated anthocyanidine glucosides and reached its maximum between stage 4 (petals unrolled but not unfolded) and stage 5 (petals open).
   follows step 1
7. UDP-α-D-glucose + cyanidin 3-O-[6-O-(4-coumaroyl)]-β-D-glucoside => shisonin + UDP (EC 2.4.1; RXN-8205)
   enzyme: anthocyanin 5-O-glucosyltransferase [Perilla frutescens], encoded by PF3R4; inhibited by p-chloromercuribenzoate
   enzyme: anthocyanin 5-O-glucosyltransferase [Glandularia x hybrida], encoded by HGT8; inhibited by p-chloromercuribenzoate
8. shisonin + malonyl-CoA => malonylshisonin + coenzyme A (EC 2.3.1.172; RXN-8171)
   enzyme: anthocyanin 5-O-glucoside-6'''-O-malonyltransferase [Salvia splendens], encoded by Ss5MaT1; activated by diethylpyrocarbonate (allosteric), Hg2+ (allosteric), acetyl-CoA (allosteric), N-ethylmaleimide (allosteric); inhibited by 4-coumarate (competitive), Cu2+, caffeate (competitive)
   follows step 5
9. UDP-α-D-glucose + cyanidin-3-O-β-D-glucoside => cyanidin 3-O-sophoroside + UDP (EC 2.4.1; RXN-8176)
   enzyme: anthocyanidin 3-O-glucoside 2''-O-glucosyltransferase [Ipomoea purpurea], encoded by Ip3GGT
   enzyme: anthocyanidin 3-O-glucoside 2''-O-glucosyltransferase [Ipomoea nil], encoded by Dusky
   follows step 1

Genes (16): 3GT, pGUT8, UGT78D2, A3GT, Lj4g0021591, 3GT1, PF3R4, 5GT, HGT8, RhGT1, PfAT208, At1g03495, At1g03940, Ss5MaT1, Ip3GGT, Dusky

Identifier: PWY-5313
Pathway class: Glycosylation; Anthocyanin Biosynthesis
Sub-pathways: rose anthocyanin biosynthesis I (via cyanidin 5-O-β-D-glucoside)
Expected taxonomic range: Magnoliopsida
References: PMID 9535914, 11960739, 15842621, 11809447, 12590125, 15944692, 10845463, 12578391

Summary:
General background: The superpathway of anthocyanin biosynthesis that originates from cyanidin and cyanidin 3-O-glucoside comprises the formation of compounds such as rose anthocyanin, anthocyanidin sophoroside and shisonin. Those anthocyanins are flower pigments that contribute to a wide variation of colors in many species representing various structures that range from simple anthocyanin diglucosides to more complex polyacylated anthocyanins. Rose anthocyanins are based on the simple structure of cyanidin 3,5-diglucoside. This anthocyanin is obviously potent enough to provide the wide spectrum of colors found in roses. Like the anthocyanidin 3-glucoside in other plants (compare anthocyanin biosynthesis, anthocyanin biosynthesis (delphinidin 3-O-glucoside)) the anthocyanidin 3,5-diglucoside constitutes the first stable anthocyanin in roses and contributes to its solubility in the vacuole [PMID 11960739]. Insofar the pathway described here is unique to the rose family. Antocyanidins often occur as sophoroside, i.e. a diglucoside that consists of glucose attached to the 2''-O-position of the 3-O-glucose moiety of anthocyanidins. The anthocyanidin that confers the bright blue color to Ipomoea nil (a member of the Convolvulacea) is a sophoroside that forms a complex with several caffeoyl residues, known as Wedding Bells Anthocyanin (HBA). Reddish-brown flowers of dusky mutants of Ipomoea nil contain Heavenly Blue Antocyanin (WBA) representing the most favorite flower hue for Japanese floriculturists [PMID 15842621]. Shisonin, a mono-malonylated anthocyanin, has been found in high amounts in Labiatae. Together with the bi-malonylated anthocyanin salvianin (salvianin biosynthesis) shisonin constitutes a major flower pigment in that genus [PMID 11809447]. Both anthocyanins occur predominantly in different species, i.e. shisonin in Perilla [PMID 12590125] and salvianin in Salvia and share key enzymatic steps of their respective biosyntheses comprising glucosylation and aromatic and aliphatic acylation. About the pathways: Rose anthocyanin The formation of cyanidin 3,5-diglucoside in roses is catalyzed by a distinctive enzyme that is able to glucosylate both the flavonoid A-ring 5-O-position and the 3-O-position of the flavonoid C-ring. In contrast to the two single glucosyltransferases involved in the generation of anthocyanin 3,5-diglucoside in other plants this unique enzyme possesses both catalytic activities and also changes the order of glucosylation [PMID 15944692]. The first intermediate in this pathway is the unstable anthocyanidin-5-O-glucoside which is subsequently further glucosylated to form the stable cyanidin 3,5-diglucoside. Anthocyanin sophoroside The crucial step in the formation of anthocyanidin sophoroside as precursors for HBA and WBA in Ipomoea is catalyzed by the anthocyanidin 3-O-glucoside 2-O''-glucosyltransferase (3GGT). The enzyme adds glucose to anthocyanidin 3-glucosides at the 2''-O-position of the glucose moiety forming the corresponding sophorosides. Although the enzyme accepts all three major anthocyanidin 3-O-glucoside, anthocyanidin 3,5-diglucoside are not suitable substrates for the 3GGT [PMID 15842621]. Shisonin The formation of shisonin, the precursor for the aliphatic acylation with malonyl-CoA to form malonylshisonin is carried out by 3-aromatic acylation of cyanindin 3-O-glucoside with p-coumaric acid [PMID 10845463] followed by the 5-O-glucosylation of the anthocyanin. The exact biosynthetic route towards shisonin is still a matter of debate and the actual succession of 5-O-glucosylation and 3-O-acylation remains to be demonstrated. The anthocyanin-5-O-glucoside-6'''-O-malonyltransferase [PMID 12578391] that produces malonylshisonin expresses a high affinity towards both pelargonidin (salvianin biosynthesis) and cyanidin (shisonin biosynthesis) derived anthocyanidin intermediates forming the corresponding aromatic and aliphatic acylated compounds.
